ZNF444: pathway-derived functional interactions
Reactome functional interaction network. Organism: Homo sapiens.

ZNF444 is acted on by [expression control] SIX5.